Cyanidin 3-O-glucoside (cpd05511) in ModelSEED biochemistry

formula C21H20O11, charge 0, mass 447.0; SMILES [O-]c1cc(O)cc2[o+]c(-c3ccc(O)c(O)c3)c(O[C@@H]3O[C@H](CO)[C@@H](O)[C@H](O)[C@H]3O)cc12; InChIKey RKWHWFONKJEUEF-GQUPQBGVSA-N

Synonyms: 2-(3,4-dihydroxyphenyl)-3-(beta-D-glucopyranosyloxy)chromenium-5,7-diolate; Chrysanthemin; Cyanidin 3-O-beta-D-glucoside; cyanidin 3-O-beta-D-glucopyranoside; cyanidin 3-O-beta-D-glucoside; cyanidin-3-O-beta-D-glucoside; cyanidin-3-O-glucoside; kuromanin

KEGG C08604; MetaCyc CPD-20482, CPD1F-766; ChEBI 77857

Formed in:
- UDP-glucose + IdB 1027 <=> UDP + Cyanidin 3-O-glucoside (rxn04390, EC 2.4.1.115)
- IdB 1027 + UDP-GLUCOSE <=> UDP + Cyanidin 3-O-glucoside (rxn26529, EC 2.4.1.115)
- UDP-glucose + Cyanidin <=> UDP + Cyanidin 3-O-glucoside (rxn31375, EC 2.4.1.91)
- H2O + Cyanidin 3,7-di-O-beta-D-glucoside <=> D-Glucose + Cyanidin 3-O-glucoside (rxn47574)
- UDP-glucose + cyanidin => UDP + Cyanidin 3-O-glucoside (rxn54799)
Consumed in:
- Cyanidin 3-O-glucoside <=> Cyanidin 3-O-(6-O-p-coumaroyl)glucoside (rxn04399, EC 2.3.1.-)
- Cyanidin 3-O-glucoside => Cyanin (rxn04401, EC 2.4.1.-)
- Cyanidin 3-O-glucoside <=> Peonidin-3-glucoside (rxn04403)
- Malonyl-CoA + Cyanidin 3-O-glucoside <=> CoA + Cyanidin-3-(6'-malonylglucoside) (rxn04632, EC 2.3.1.171)
- UDP-L-rhamnose + Cyanidin 3-O-glucoside <=> UDP + H+ + Cyanidin 3-O-rutinoside (rxn04633, EC 2.4.1.-)
- 4-Coumaroyl-CoA + Cyanidin 3-O-glucoside <=> CoA + Cyanidin 3-O-(6-O-p-coumaroyl)glucoside (rxn07111, EC 2.3.1.-, 2.3.1.215)
- UDP-glucose + Cyanidin 3-O-glucoside => UDP + H+ + Cyanin (rxn07113, EC 2.4.1.-, 2.4.1.298)
- UDP-glucose + Cyanidin 3-O-glucoside <=> UDP + H+ + Cyanidin 3-O-sophoroside (rxn07668, EC 2.4.1.-)
- Caffeoyl-CoA + Cyanidin 3-O-glucoside <=> CoA + Cyanidin 3-(6-p-caffeoyl)glucoside (rxn07718, EC 2.3.1.-, 2.3.1.215)
- UDPglucuronate + Cyanidin 3-O-glucoside <=> UDP + H+ + Cyanidin 3-O-(2-O-beta-D-glucuronosyl)-beta-D-glucoside (rxn16479, EC 2.4.1.254)
- UDPglucuronate + Cyanidin 3-O-glucoside <=> UDP + H+ + cyanidin 3-O-beta-(2-O-beta-D-glucuronosyl)-beta-D-glucoside (rxn22112, EC 2.4.1.254)
- Cyanidin 3-O-glucoside + UDP-GLUCOSE => UDP + H+ + cyanidin-3,5-diglucoside (rxn24660, EC 2.4.1.-)
- UDP-glucose + Cyanidin 3-O-glucoside => UDP + H+ + cyanidin-3,5-diglucoside (rxn24661, EC 2.4.1.-, 2.4.1.298)
- Cyanidin 3-O-glucoside + UDP-GLUCOSE <=> UDP + H+ + Cyanidin 3-O-sophoroside (rxn24664, EC 2.4.1.-)
- 4-Coumaroyl-CoA + Cyanidin 3-O-glucoside <=> CoA + H+ + cyanidin 3-(p-coumaroyl)-glucoside (rxn24686, EC 2.3.1.-)
- GSH + Cyanidin 3-O-glucoside <=> GST-cyanidin-3-glucoside (rxn28898, EC 2.5.1.18)
- Cyanidin 3-O-glucoside + 1-O-Vanilloyl-beta-D-glucose <=> H+ + Vanillate + Cyanidin 3,7-di-O-beta-D-glucoside (rxn40108, EC 2.4.1.300)
- 1-O-Sinapoyl-beta-D-glucose + Cyanidin 3-O-glucoside => H+ + Sinapate + Cyanin (rxn40110, EC 2.4.1.299)
- UDP-xylose + Cyanidin 3-O-glucoside <=> UDP + H+ + Cyanidin 3-O-beta-D-sambubioside (rxn40131)
- Cyanidin 3-O-glucoside + 1-O-4-hydroxybenzoyl-beta-D-glucose <=> H+ + 4-Hydroxybenzoate + Cyanidin 3,7-di-O-beta-D-glucoside (rxn41110, EC 2.4.1.300)
- Cyanidin 3-O-glucoside + 1-O-beta-D-malylglucose <=> D-Glucose + cyanidin 3-O-(6"-O-malyl-beta-D-glucoside) (rxn42377)
- Cyanidin 3-O-glucoside + 1-O-Vanilloyl-beta-D-glucose => H+ + Vanillate + cyanidin-3,5-diglucoside (rxn44178)
- Cyanidin 3-O-glucoside + 1-Feruloyl-D-glucose => H+ + Ferulate + cyanidin-3,5-diglucoside (rxn44405)
- UDP-xylose + Cyanidin 3-O-glucoside <=> UDP + H+ + cyanidin 3-O-[2"-O-(xylosyl)] glucoside (rxn44863)
- Cyanidin 3-O-glucoside + 1-Feruloyl-D-glucose <=> H+ + Ferulate + Cyanidin 3,7-di-O-beta-D-glucoside (rxn45062)
- D-Glucose + Cyanidin 3-O-glucoside => H2O + cyanidin-3,5-diglucoside (rxn45735)
- 1-O-Sinapoyl-beta-D-glucose + Cyanidin 3-O-glucoside => H+ + Sinapate + cyanidin-3,5-diglucoside (rxn46056)